EC 1.1.1.272: D-2-hydroxyacid dehydrogenase (NADP(+))

Reaction catalysed:
- a (2R)-2-hydroxycarboxylate + NADP(+) = a 2-oxocarboxylate + NADPH + H(+)
Comments:
- This enzyme, characterized from the halophilic archaeon Haloferax mediterranei and the mold Aspergillus oryzae, catalyzes a reversible stereospecific reduction of 2-oxocarboxylic acids into the corresponding D-2-hydroxycarboxylic acids.
- The enzyme prefers substrates with a main chain of 5 carbons (such as 4-methyl-2-oxopentanoate) to those with a shorter chain, and can use NADH with much lower efficiency. cf. EC 1.1.1.345.
Class: Oxidoreductases (EC 1.-.-.-) > Acting on the CH-OH group of donors (EC 1.1.-.-) > With NAD(+) or NADP(+) as acceptor (EC 1.1.1.-)
Rhea reactions: (2R)-hydroxy-4-methylpentanoate + NADP(+) = 4-methyl-2-oxopentanoate + NADPH + H(+) (RHEA:12873); a (2R)-2-hydroxycarboxylate + NADP(+) = a 2-oxocarboxylate + NADPH + H(+) (RHEA:35735)

Swiss-Prot proteins (3 in 2 organisms):
- Aspergillus oryzae (strain ATCC 42149 / RIB 40) (Yellow koji mold): AO090023000577 (Q2UH56), morA (Q2U0N3)
- Enterococcus faecium (Streptococcus faecium): vanH (Q05709)
